MNXR170661: reaction in the MetaNetX namespace

Reaction: a 3-O-[N-acetyl-alpha-D-galactosaminyl]-L-threonyl-[protein] + UDP-alpha-D-galactose = a 3-O-[beta-D-galactosyl-(1->3)-N-acetyl-alpha-D-galactosaminyl]-L-threonyl-[protein] + UDP
Not balanced or not checked.
Compounds:
- a 3-O-[N-acetyl-alpha-D-galactosaminyl]-L-threonyl-[protein] (MNXM1090347; rheaG:11689)
- UDP-alpha-D-galactose (MNXM1104754; chebi:66914), C15H22N2O17P2, charge -2, SMILES O=C1C=CN([C@@H]2O[C@H](COP(=O)([O-])OP(=O)([O-])O[C@H]3O[C@H](CO)[C@H](O)[C@H](O)[C@H]3O)[C@@H](O)[C@H]2O)C(=O)N1
- a 3-O-[beta-D-galactosyl-(1->3)-N-acetyl-alpha-D-galactosaminyl]-L-threonyl-[protein] (MNXM1090780; rheaG:13923)
- UDP (MNXM1102128; chebi:58223), C9H11N2O12P2, charge -3, SMILES O=C1C=CN([C@@H]2O[C@H](COP(=O)([O-])OP(=O)([O-])[O-])[C@@H](O)[C@H]2O)C(=O)N1

The same reaction in each source database:
- Rhea 56196: a 3-O-[N-acetyl-alpha-D-galactosaminyl]-L-threonyl-[protein] + UDP-alpha-D-galactose = a 3-O-[beta-D-galactosyl-(1->3)-N-acetyl-alpha-D-galactosaminyl]-L-threonyl-[protein] + UDP + H(+)
